FZD9: pathway-derived functional interactions
Reactome functional interaction network. Organism: Homo sapiens.

- FZD9 acts on [catalysis] CTNNB1, DVL1, DVL2, DVL3.
- FZD9 is functionally linked, without direction, to [same complex, shared input] LRP5, LRP6, WNT1, WNT10A, WNT10B, WNT11, WNT16, WNT2, WNT2B, WNT3, WNT3A, WNT4, WNT5A, WNT5B, WNT6, WNT7A, WNT7B, WNT8A, WNT8B, WNT9A, WNT9B.